MNXR160493: Phenethylamine pqq oxidoreductase deaminating

Reaction: H(+) + 2-phenylacetaldehyde + NH4(+) + pyrroloquinoline quinol = pyrroloquinoline quinone + 2-phenylethylamine + H2O
Mass and charge balanced.
Compounds:
- H(+) (MNXM1; mnx:PROTON), H, charge 1, SMILES [H+]
- 2-phenylacetaldehyde (MNXM473; chebi:16424), C8H8O, charge 0, SMILES O=CCC1=CC=CC=C1
- NH4(+) (MNXM729302; chebi:28938), H4N, charge 1, SMILES [H][N+]([H])([H])[H]
- pyrroloquinoline quinol (MNXM765; chebi:77660), C14H4N2O8, charge -4, SMILES O=C([O-])C1=CC2=C(O)C([O-])=C3N=C(C(=O)[O-])C=C(C(=O)[O-])C3=C2N1
- pyrroloquinoline quinone (MNXM601; chebi:58442), C14H3N2O8, charge -3, SMILES O=C([O-])C1=CC2=C(N1)C1=C(N=C(C(=O)[O-])C=C1C(=O)[O-])C(=O)C2=O
- 2-phenylethylamine (MNXM660; chebi:225237), C8H12N, charge 1, SMILES [NH3+]CCC1=CC=CC=C1
- H2O (WATER; mnx:WATER), H2O, charge 0, SMILES [H]O[H]

The same reaction in each source database:
- BiGG PEAMNO2pp (Phenethylamine pqq oxidoreductase deaminating): Ammonium + Phenylacetaldehyde + Reduced pyrroloquinoline-quinone = H2O H2O + Phenethylamine + Pyrroloquinoline-quinone
